EC 5.3.4.1: protein disulfide-isomerase (BRENDA) (part 10 of 20)
Reaction: catalyses the rearrangement of -S-S- bonds in proteins

Localisation (continued):
- endoplasmic reticulum (PDI contains an endoplasmic reticulum-retention DEL signal); Haemaphysalis longicornis [Liao 2007]
- endoplasmic reticulum (PDI contains an endoplasmic reticulum-retention EEL signal); Haemaphysalis longicornis [Liao 2007]
- endoplasmic reticulum (PDI contains an endoplasmic reticulum-retention KEEL signal); Amblyomma variegatum [Knizetova 2006]
- endoplasmic reticulum (PDI contains an endoplasmic reticulum-retention VEL signal); Haemaphysalis longicornis [Liao 2007]
- endoplasmic reticulum (PDI possesses an anomalously low thiol pKa and is fine-tuned to catalyze oxidative folding in the lumen of the endoplasmic reticulum where the ambient pH of about 7 would otherwise retard thioldisulfide exchange reactions and hinder acquisition of the native fold); Rattus norvegicus [Wang 2008c]
- endoplasmic reticulum (PDIS-1 and PDIS-2 lack the C-terminal, endoplasmic reticulum-retrieval signal, KDEL); Glycine max [Wadahama 2007]
- endoplasmic reticulum (enzyme exists as an interconvertible mixture of monomers and dimers); Saccharomyces cerevisiae [Tian 2008]
- endoplasmic reticulum (exclusively in human umbilical vein endothelial cells. In endothelium, PDI remains exclusively localized in the endoplasmic reticulum, both at steady state and after thrombin stimulation); Homo sapiens [van Nispen Tot Pannerden 2009]
- endoplasmic reticulum (expression is up-regulated in ER-stress conditions); Glycine max [Kamauchi 2008]
- endoplasmic reticulum (gPDI-3 has a ER retention/retrieval signal KQRL, gPDI-2 has a KRKK motif); Giardia intestinalis [Knodler 1999]
- endoplasmic reticulum (loosely associated with the luminal surface); Rattus norvegicus [Lambert 1985]
- endoplasmic reticulum (lumen); Rattus norvegicus, Bos taurus, eukaryota, Homo sapiens, Saccharomyces cerevisiae, Streptomyces sp. [Freedman 1989b, Mandel 1993, Elliott 1998, Noiva 1994, Wang 1999, Kimura 2004, Pandhare 2004]
- endoplasmic reticulum (lumen, high concentration in the ER); Homo sapiens, Rattus norvegicus, Saccharomyces cerevisiae, Bos taurus [Wilkinson 2004]
- endoplasmic reticulum (surface-associated); Bos taurus [Mandel 1993]
- endoplasmic reticulum (the enzyme contains a C-terminal endoplasmic reticulum retention signal, RB60 contains an N-terminal leader sequence of 50 amino acids that are sufficient for chloroplast and enodplasmic reticulum targeting, after translocation to the ER the leader sequence is cleaved while it remains intact after import into chloroplasts); Chlamydomonas reinhardtii [Levitan 2005]
- endoplasmic reticulum (the enzyme contains a C-terminal endoplasmic reticulum retrieval signal, SEEL); Plasmodium falciparum [Mahajan 2006]
- endoplasmic reticulum (the enzyme contains an N-terminal ER retention signal sequence); Conus marmoreus [Wang 2007]
- endoplasmic reticulum (the enzyme is among the most abundant proteins within the endoplasmic reticulum of developing grains); Triticum aestivum [Shimoni 1995]
- endoplasmic reticulum lumen; Saccharomyces cerevisiae [Sakoh-Nakatogawa 2009]
- endoplasmic reticulum lumen (GmPDIL-3a and GmPDIL-3b form protein complexes in the endoplasmic reticulum); Glycine max [Iwasaki 2009]
- extracellular; Homo sapiens, Mus musculus [Langenbach 1999, Hahm 2013, Jurk 2011, Schulz 2016]
- Golgi apparatus; Arabidopsis thaliana [Cho 2011, Yuen 2017]
- membrane; Escherichia coli, Homo sapiens, Bos taurus, Rattus norvegicus, Cricetulus griseus, Arabidopsis thaliana [Missiakas 1995, Tsibris 1989, Horiuchi 1989, Bellisola 2004, Zhang 2006, Gruber 2006, Abromaitis 2009, Laurindo 2012, Yuen 2017]
- membrane (associated); Mus musculus, Homo sapiens, Rattus norvegicus [Okada 2010]
- membrane (integral, the catalytic reaction takes place on the periplasmic side, PDI contains four transmembrane helices that surround the bound ubiquinone cofactor, overview); Escherichia coli [Tapley 2007]
- membrane (of the P2 fraction); Rattus norvegicus [Hiroi 2006]
- microsome; Rattus norvegicus, Homo sapiens, Bos taurus, Canis lupus familiaris, Chlamydomonas reinhardtii [Lambert 1985, Freedman 1989a, Bourdi 1995, Rowling 1994, Freedman 1989b, Tsibris 1989, Bellisola 2004, Levitan 2005]
- microsome (located on both sides of the membrane. The inside-located enzyme is immunochemically different from the outside-located enzyme); Rattus norvegicus [Ohba 1977]
- microsome (membrane); Rattus norvegicus [Mills 1983]
- microsome (rough and smooth); Rattus norvegicus [Drazic 1977]
- microsome (rough. The enzyme associates with the membrane via electrostatic interactions between the acidic enzyme and the basic groups on the membrane); Canis lupus familiaris [Paver 1988b]
- mitochondrion (presence of isoforms P5 and Erp57. P5 localizes to the inner side of the inner membrane); Bos taurus [Kimura 2008]
- nuclear envelope; Homo sapiens [Kaetzel 1987]
- nucleus; Homo sapiens, Arabidopsis thaliana [VanderWaal 2002, Schultz-Norton 2006, Cho 2011]
- outer acrosomal membrane; Mus musculus [Ellerman 2006]
- periplasm; Escherichia coli, Klebsiella aerogenes, Pseudomonas aeruginosa, Pseudomonas stutzeri, Proteus mirabilis, Methylophilus methylotrophus, Providencia sp. [Barth 1988, Waheed 1997, Wunderlich 1993, Shao 2000, Banaszak 2004, Wilkinson 2004, Urban 2001, Berkmen 2005, Hiniker 2005, Yeh 2007, Gruber 2006]
- plasma membrane; Cricetulus griseus, Mus musculus, Homo sapiens [Conant 2007, Ellerman 2006, Ayala Yanez 2010]
- rough endoplasmic reticulum (PDIL1-1 is uniformly distributed in the lumen); Oryza sativa [Onda 2011]
- rough endoplasmic reticulum (PDIL2-3 is localized mainly on the surface of the endoplasmic reticulum); Oryza sativa [Onda 2011]
- soluble (cell surface protein); Bos taurus [Gallina 2002]
- thylakoid membrane; Chlamydomonas reinhardtii, Arabidopsis thaliana [Levitan 2005, Shimada 2007, Gruber 2006, Tominaga 2018]
- vacuole; Arabidopsis thaliana [Cho 2011]
- vacuole (protein storage vacuoles); Glycine max [Wadahama 2007]
- vesicle; Arabidopsis thaliana [Yuen 2017]

Source tissue:
- GmPDIL-3a and GmPDIL-3b are ubiquitously expressed in the plant body; Glycine max [Iwasaki 2009]
- PDI expression during parasite development, overview; Plasmodium falciparum [Mouray 2007]
- PDI-2 is required for normal post-embryonic development; Caenorhabditis elegans [Winter 2007]
- TXNDC5 cannot be detected in human normal organs, including bone marrow, prostate, cardiac muscle, and cervix. In contrast, strong positive TXNDC5 staining is consistently observed in tissues from human normal cerebral gray matter, small intestine, colon, stomach, kidney, and salivary gland. No significant numbers of TXNDC5 are positively stained cells in normal lung tissue while strongly positive staining of TXNDC5 is found in lung tumor cells, as evidenced by the dark brown color in examples of lung squamous cell carcinoma, bronchioloalveolar carcinoma, adenocarcinoma, and small cell carcinoma. Differential expression pattern of TXNDC5 in human lung normal and cancer specimens; Homo sapiens [Chawsheen 2019]
- developmentally regulated expression of both PDI enzyme forms, the enzymes are not essential for growth of trypanosomes; Trypanosoma brucei [Rubotham 2005]
- differential expression of PDIA3 mRNA in salmon tissues; Salmo salar [Huang 2009]
- no activity of PDIp in pancreatic adenocarcinoma cells; Homo sapiens [Fu 2009b]
- no detection of protein of the 52 kDa isoform in root; Arabidopsis thaliana [Lu 2008a]
- no expression in oocytes; Mus musculus [Ellerman 2006]
- no or poor expression of PDIp in colon, cecum, and duodenum. PDIp shows a cell-type specific expression in various mouse tissues, in the digestive organs, such as the stomach and pancreas, very high levels of PDIp are selectively expressed in the digestive enzyme-secreting cells; Mus musculus [Fu 2009b]
- propagation in mice; Plasmodium chabaudi [Novo 2009]
- stage-specific expression and cellular localization of isozymes, overview, isozyme PDI-8 is expressed during all stages of parasite life cycle; Plasmodium falciparum [Mahajan 2006]
- the PDI expression levels in salivary gland is uniform in unfed ticks and ticks fed for different time intervals, no differences in enzyme expression between female and male ticks, PDI tissue distribution analysis, overview; Amblyomma variegatum [Knizetova 2006]
- the isozymes are present in all the developmental stages of the tick, immunihistochemic and quantitative expression analysis, overview; Haemaphysalis longicornis [Liao 2007]
- the isozymes are present in all the developmental stages of the tick, immunohistochemic and quantitative expression analysis, overview; Haemaphysalis longicornis [Liao 2007]
- transcription is more than 7fold enriched in L1 state compared to eggs, and displays a dramatic decrease in L3. Following an increase in the L5 stage, there is again a decrease in the adult worm; Dictyocaulus viviparus [Strube 2008]
- ubiquitous expression in soybean tissues; Glycine max [Kamauchi 2008]
- ubiquitous tissue expression; Homo sapiens [Maattanen 2006]
- 3T6-Swiss albino cell; Mus musculus [Myllylä 1983]
- A-375 cell; Homo sapiens [Lovat 2008]
- A-549 cell; Homo sapiens [Chawsheen 2019]
- adenocarcinoma cell; Homo sapiens [Chawsheen 2019]
- adipose tissue; Salmo salar [Huang 2009]
- adult; Schistosoma japonicum [Cao 2014]
- adult (highest expression in female adult worms); Angiostrongylus cantonensis [Liu 2012]
- aleurone layer; Triticum aestivum [Kimura 2015]
- arteriole; Homo sapiens [Tian 2009]
- B-lymphocyte (cell surface); Homo sapiens [Wilkinson 2004]
- BHK cell; Mesocricetus auratus [Leader 2015]
- blood platelet; Homo sapiens, Mus musculus [Bell 2007, Raturi 2008, Reinhardt 2008, van Nispen Tot Pannerden 2009, Hahm 2013, Jurk 2011]
- blood platelet (the thiol-containing form of PDI increases in the platelet surface with platelet activition); Homo sapiens [Manickam 2008]
- blood vessel (time-dependent decrease in in PDI expression in thrombi following injury. Infusion of monoclonal antibodies against PDI into the circulation of mice lacking the G protein-coupled platelet receptor Par4 prior to vessel wall injury inhibits fibrin generation); Mus musculus [Cho 2008]
- bone (activities in adult tissues are only 10-40% of those found in newborn); Rattus norvegicus [Brockway 1982]
- bone marrow (expression of ERp27); Homo sapiens [Alanen 2006]
- brain; Rattus norvegicus, Homo sapiens, Mesocricetus auratus [Hiroi 2006, Walker 2010a, Okada 2010, Wang 2012]
- brain (activities in adult tissues are only 10-40% of those found in newborn); Rattus norvegicus [Brockway 1982]
- brain (inducible); Homo sapiens [Maattanen 2006]
- brain (lowest activity of the tissues tested); Rattus norvegicus, Ovis aries [Brockway 1982]
- bronchial epithelial cell; Homo sapiens [Denisov 2009]
- bronchioalveolar carcinoma cell; Homo sapiens [Chawsheen 2019]
- cartilage (embryonal); Gallus gallus [Myllylä 1983, Kivirikko 1987]
- cercaria; Schistosoma japonicum [Cao 2014]
- cerebral gray matter; Homo sapiens [Chawsheen 2019]
- CHL-1 cell; Homo sapiens [Lovat 2008]
- CHO-6 cell; Cricetulus griseus [Conant 2007]
- CHO-K1 cell; Cricetulus griseus [Conant 2007, Abromaitis 2009]
- colon; Homo sapiens [Chawsheen 2019]
- commercial preparation; Bos taurus [Lahav 2009]
- commercial preparation (liver enzyme); Bos taurus [Bellisola 2004]
- cotyledon; Arabidopsis thaliana, Glycine max [Shimada 2007, Kamauchi 2008, Yuen 2017]
- cotyledon (distribution to the endoplasmic reticulum and protein storage vacuoles, PDIS-1 levels, but not PDIS-2 levels, are increased in cotyledons); Glycine max [Wadahama 2007]
- cotyledon (expression of GmPDIL-3a and GmPDIL-3b in soybean cotyledons during maturation, overview); Glycine max [Iwasaki 2009]
- EA.hy926 cell; Homo sapiens [Popescu 2010]
- EAhy 926 cell; Homo sapiens [Popescu 2010]
- egg (female tick, highest expression level of HlPDI-1); Haemaphysalis longicornis [Liao 2007]
- egg (transcription is more than 7fold enriched in L1 state compared to eggs); Dictyocaulus viviparus [Strube 2008]
- embryo; Gallus gallus [Myllylä 1983, Kivirikko 1987]
- endosperm; Triticum aestivum, Ricinus communis, Oryza sativa [Roden 1982, Shimoni 1995, Coughlan 1996, Onda 2011, Kimura 2015]
- endothelial cell; Mus musculus, Homo sapiens [Tian 2009, van Nispen Tot Pannerden 2009, Popescu 2010]
- epididymis (low expression level of PDIp); Mus musculus [Fu 2009b]
- fast muscle (very low expression level of PDIA3); Salmo salar [Huang 2009]
- fat body (female tick); Haemaphysalis longicornis [Liao 2007]
- fat tissue; Salmo salar [Huang 2009]
- fibre tract (cells of the acini type II and III of salivary gland); Amblyomma variegatum [Knizetova 2006]
- fibroblast (cultured, confluent); Homo sapiens [Kivirikko 1987]
- fibroblast (lung); Homo sapiens [Myllylä 1983, Kivirikko 1987]
- flower; Glycine max, Arabidopsis thaliana [Wadahama 2007, Yuen 2017]
- flower (52 kDa isoform); Arabidopsis thaliana [Lu 2008a]
- gametocyte; Plasmodium falciparum [Mahajan 2006]
- gastrodermis; Schistosoma mansoni [Finken 1994]
- germ; Triticum aestivum [De Azevedo 1984]
- GH3 cell (a pituitary carcinoma celll line); Rattus norvegicus [Okada 2010]
- GH3 cell (a pituitary tumor cell line); Rattus norvegicus [Okada 2009]
- glia; Rattus norvegicus [Safran 1991]
- gonad (male tick); Amblyomma variegatum [Knizetova 2006]
- heart; Ovis aries, Mus musculus [Brockway 1982, Tian 2009]
- heart (activities in adult tissues are only 10-40% of those found in newborn); Rattus norvegicus [Brockway 1982]
- HEK-293T cell; Homo sapiens [Fernandes 2009]
- HeLa cell; Homo sapiens [Abromaitis 2009]

References:
[Barth 1988] Barth, P.T.; Bust, C.; Hawkins, H.C.; Freedman, R.B. Protein disulphide-isomerase activity in bacterial osmotic shock preparations (1988), Biochem. Soc. Trans., 16, 57.
[Kaetzel 1987] Kaetzel, C.S.; Rao, C.K.; Lamm, M.E. Protein disulphide-isomerase from human placenta and rat liver (1987), Biochem. J., 241, 39-47.
[Lambert 1985] Lambert, N.; Freedman, R.B. The latency of rat liver microsomal protein disulphide-isomerase (1985), Biochem. J., 228, 635-645.
[De Azevedo 1984] De Azevedo, G.M.V.; Brockway, B.E.; Freedman, R.B.; Greenwell, P.; Roden, L.T. Protein disulphide-isomerase of mature and developing wheat (1984), Biochem. Soc. Trans., 12, 1043.
[Mills 1983] Mills, E.N.C.; Lambert, N.; Freedman, R.B. Identification of protein disulphide-isomerase as a major acidic polypeptide in rat liver microsomal membranes (1983), Biochem. J., 213, 245-248.
[Brockway 1982] Brockway, B.E.; Foster, S.J.; Freedman, R.B.; Hillson, D.A. The distribution of protein disulphide-isomerase activity in mammalian tissues (1982), Biochem. Soc. Trans., 10, 115-116.
[Roden 1982] Roden, L.T.; Miflin, B.J.; Freedman, R.B. Protein disulphide-isomerase is located in the endoplasmic reticulum of developing wheat endosperm (1982), FEBS Lett., 138, 121-124.
[Freedman 1989a] Freedman, R.B. Protein disulfide isomerase: multiple roles in the modification of nascent secretory proteins (1989), Cell, 57, 1069-1072.
[Shimoni 1995] Shimoni, Y.; Zhu, X.; Levanony, H.; Segal, G.; Galili, G. Purification, characterization, and intracellular localization of glycosylated protein disulfide isomerase from wheat grains (1995), Plant Physiol., 108, 327-335.
[Bourdi 1995] Bourdi, M.; Demady, D.; Martin, J.L.; Jabbour, S.K.; Martin, B.M.; George, J.W.; Pohl, L.R. cDNA cloning and baculovirus expression of the human liver endoplasmic reticulum P58: characterization as a protein disulfide isomerase isoform, but not as a protease or a carnitine acyltransferase (1995), Arch. Biochem. Biophys., 323, 397-403.
[Coughlan 1996] Coughlan, S.J.; Hastings, C.; Winfrey, R.J. Molecular characterization of plant endoplasmic reticulum. Identification of protein disulfide-isomerase as the major reticuloplasmin (1996), Eur. J. Biochem., 235, 215-224.
[Paver 1988b] Paver, J.L.; Freedman, R.B.; Hortsch, M.; Meyer, D. Specific release of protein disulphide-isomerase from pancreatic microsomal membranes (1988), Biochem. Soc. Trans., 16, 58.
[Rowling 1994] Rowling, P.J.E.; McLaughlin, S.H.; Pollock, G.S.; Freedman, R.B. A single purification procedure for the major resident proteins of the ER lumen: endoplasmin, BiP, calreticulin, and protein disulfide isomerase (1994), Protein Expr. Purif., 5, 331-336.
[Finken 1994] Finken, M.; Sobek, A.; Symmons, P.; Kunz, W. Characterization of the complete protein disulfide isomerase gene of Schistosoma mansoni and identification of the tissue of its expression (1994), Mol. Biochem. Parasitol., 640, 135-144.
[Waheed 1997] Waheed, A.; Pham, T.; Won, M.; Okuyama, T.; Sly, W.S. Human carbonic anhydrase IV: in vitro activation and purification of disulfide-bonded enzyme following expression in Escherichia coli (1997), Protein Expr. Purif., 9, 279-287.
[Freedman 1989b] Freedman, R.B.; Bulleid, N.J.; Hawkins, H.C.; Paver, J.L. Role of protein disulphide-isomerase in the expression of native proteins (1989), Biochem. Soc. Symp., 55, 167-192.
[Myllylä 1983] Myllylä, R.; Koivu, J.; Pihlajaniemi, T.; Kivirikko, K.I. Protein disulphide-isomerase activity in various cells synthesizing collagen (1983), Eur. J. Biochem., 134, 7-11.
[Safran 1991] Safran, M.; Leonard, J.L. Characterization of a N-bromoacetyl-L-thyroxine affinity-labeled 55-kilodalton protein as protein disulfide isomerase in cultured glial cells (1991), Endocrinology, 129, 2011-2016.
[Wunderlich 1993] Wunderlich, M.; Jaenicke, R.; Glockshuber, R. The redox properties of protein disulfide isomerase (DsbA) of Escherichia coli results from a tense conformation of its oxidized form (1993), J. Mol. Biol., 233, 559-566.
[Missiakas 1995] Missiakas, D.; Schwager, F.; Raina, S. Identification and characterization of a new disulfide isomerase-like protein (DsbD) in Escherichia coli (1995), EMBO J., 14, 3415-3424.
[Drazic 1977] Drazic, M.; Cottrell, R.C. Some properties of the membrane-bound and solubilised forms of the protein disulphide isomerase of rat liver microsomes (1977), Biochim. Biophys. Acta, 484, 476-485.
[Mandel 1993] Mandel, R.; Ryser, H.J.P.; Ghani, F.; Wu, M.; Peak, D. Inhibition of a reductive function of the plasma membrane by bacitracin and antibodies against protein disulfide-isomerase (1993), Proc. Natl. Acad. Sci. USA, 90, 4112-4116.
[Elliott 1998] Elliott, J.G.; Oliver, J.D.; Volkmer, J.; Zimmermann, R.; High.S. In vitro characterisation of the interaction between newly synthesised proteins and a pancreatic isoform of protein disulphide isomerase (1998), Eur. J. Biochem., 252, 372-377.
[Tsibris 1989] Tsibris, J.C.M.; Hunt, L.T.; Ballejo, G.; Barker, W.C.; Toney, L.J.; Spellacy, W.N. Selective inhibition of protein disulfide isomerase by estrogens (1989), J. Biol. Chem., 264, 13967-13970.
[Horiuchi 1989] Horiuchi, R.; Yamauchi, K.; Hayashi, H.; Koya, S.; Takeuchi, Y.; Kato, K.; Kobayashi, M.; Takikawa, H. Purification and characterization of 55-kDa protein with 3,5,3'-triiodo-L-thyronine-binding activity and protein disulfide-isomerase activity from beef liver membrane (1989), Eur. J. Biochem., 183, 529-538.
[Noiva 1994] Noiva, R. Enzymatic catalysis of disulfide formation (1994), Protein Expr. Purif., 5, 1-13.
[Ohba 1977] Ohba, H.; Harano, T.; Omura, T. Presence of two different types of protein-disulphide isomerase on cytoplasmic and luminal surfaces of endoplasmic reticulum of rat liver (1977), Biochem. Biophys. Res. Commun., 77, 830-836.
[Kivirikko 1987] Kivirikko, K.I.; Myllylä, R. Recent developments in posttranslational modification: intracellular processing (1987), Methods Enzymol., 144, 96-114.
[Wang 1999] Wang, X.Q.; Gui, L.L.; Dai, Y.; Wang, C.C.; Chang, W.R.; Liang, D.C. Purification, crystallization and preliminary crystallographic studies on the N-terminal fragment of human protein disulfide isomerase (1999), Acta Crystallogr. Sect. D, 55, 1958-1960.
[Knodler 1999] Knodler, L.A.; Noiva, R.; Mehta, K.; McCaffery, J.M.; Aley, S.B.; Svard, S.G.; Nystul, T.G.; Reiner, D.S.; Silberman, J.D.; Gillin, F.D. Novel protein-disulfide isomerases from the early-diverging protist Giardia lamblia (1999), J. Biol. Chem., 274, 29805-29811.
[Langenbach 1999] Langenbach, K.J.; Sottile, J. Identification of protein-disulfide isomerase activity in fibronectin (1999), J. Biol. Chem., 274, 7032-7038.
[Shao 2000] Shao, F.; Bader, M.W.; Jakob, U.; Bardwell, J.C. DsbG, a protein disulfide isomerase with chaperone activity (2000), J. Biol. Chem., 275, 13349-13352.
[Gallina 2002] Gallina, A.; Hanley, T.M.; Mandel, R.; Trahey, M.; Broder, C.C.; Viglianti, G.A.; Ryser, H.J. Inhibitors of protein-disulfide isomerase prevent cleavage of disulfide bonds in receptor-bound glycoprotein 120 and prevent HIV-1 entry (2002), J. Biol. Chem., 277, 50579-50588.
[VanderWaal 2002] VanderWaal, R.P.; Spitz, D.R.; Griffith, C.L.; Higashikubo, R.; Roti Roti, J.L. Evidence that protein disulfide isomerase (PDI) is involved in DNA-nuclear matrix anchoring (2002), J. Cell. Biochem., 85, 689-702.
[Banaszak 2004] Banaszak, K.; Mechin, I.; Frost, G.; Rypniewski, W. Structure of the reduced disulfide-bond isomerase DsbC from Escherichia coli (2004), Acta Crystallogr. Sect. D, 60, 1747-1752.
[Kimura 2004] Kimura, T.; Hosoda, Y.; Kitamura, Y.; Nakamura, H.; Horibe, T.; Kikuchi, M. Functional differences between human and yeast protein disulfide isomerase family proteins (2004), Biochem. Biophys. Res. Commun., 320, 359-365.
[Bellisola 2004] Bellisola, G.; Fracasso, G.; Ippoliti, R.; Menestrina, G.; Rosen, A.; Solda, S.; Udali, S.; Tomazzolli, R.; Tridente, G.; Colombatti, M. Reductive activation of ricin and ricin A-chain immunotoxins by protein disulfide isomerase and thioredoxin reductase (2004), Biochem. Pharmacol., 67, 1721-1731.
[Wilkinson 2004] Wilkinson, B.; Gilbert, H.F. Protein disulfide isomerase (2004), Biochim. Biophys. Acta, 1699, 35-44.
[Urban 2001] Urban, A.; Leipelt, M.; Eggert, T.; Jaeger, K.E. DsbA and DsbC affect extracellular enzyme formation in Pseudomonas aeruginosa (2001), J. Bacteriol., 183, 587-596.
[Rubotham 2005] Rubotham, J.; Woods, K.; Garcia-Salcedo, J.A.; Pays, E.; Nolan, D.P. Characterization of two protein disulfide isomerases from the endocytic pathway of bloodstream forms of Trypanosoma brucei (2005), J. Biol. Chem., 280, 10410-10418.
[Berkmen 2005] Berkmen, M.; Boyd, D.; Beckwith, J. The nonconsecutive disulfide bond of Escherichia coli phytase (AppA) renders it dependent on the protein-disulfide isomerase, DsbC (2005), J. Biol. Chem., 280, 11387-11394.
[Hiniker 2005] Hiniker, A.; Collet, J.F.; Bardwell, J.C. Copper stress causes an in vivo requirement for the Escherichia coli disulfide isomerase DsbC (2005), J. Biol. Chem., 280, 33785-33791.
[Levitan 2005] Levitan, A.; Trebitsh, T.; Kiss, V.; Pereg, Y.; Dangoor, I.; Danon, A. Dual targeting of the protein disulfide isomerase RB60 to the chloroplast and the endoplasmic reticulum (2005), Proc. Natl. Acad. Sci. USA, 102, 6225-6230.
[Pandhare 2004] Pandhare, J.; Deshpande, V. Both chaperone and isomerase functions of protein disulfide isomerase are essential for acceleration of the oxidative refolding and reactivation of dimeric alkaline protease inhibitor (2004), Protein Sci., 13, 2493-2501.
[Yeh 2007] Yeh, S.M.; Koon, N.; Squire, C.; Metcalf, P. Structures of the dimerization domains of the Escherichia coli disulfide-bond isomerase enzymes DsbC and DsbG (2007), Acta Crystallogr. Sect. D, 63, 465-471.
[Maattanen 2006] Maattanen, P.; Kozlov, G.; Gehring, K.; Thomas, D.Y. ERp57 and PDI: multifunctional protein disulfide isomerases with similar domain architectures but differing substrate-partner associations (2006), Biochem. Cell Biol., 84, 881-889.
[Bell 2007] Bell, S.E.; Shah, C.M.; Gordge, M.P. Protein disulfide-isomerase mediates delivery of nitric oxide redox derivatives into platelets (2007), Biochem. J., 403, 283-288.
[Mouray 2007] Mouray, E.; Moutiez, M.; Girault, S.; Sergheraert, C.; Florent, I.; Grellier, P. Biochemical properties and cellular localization of Plasmodium falciparum protein disulfide isomerase (2007), Biochimie, 89, 337-346.
[Conant 2007] Conant, C.G.; Stephens, R.S. Chlamydia attachment to mammalian cells requires protein disulfide isomerase (2007), Cell. Microbiol., 9, 222-232.
[Winter 2007] Winter, A.D.; McCormack, G.; Page, A.P. Protein disulfide isomerase activity is essential for viability and extracellular matrix formation in the nematode Caenorhabditis elegans (2007), Dev. Biol., 308, 449-461.
[Ellerman 2006] Ellerman, D.A.; Myles, D.G.; Primakoff, P. A role for sperm surface protein disulfide isomerase activity in gamete fusion: evidence for the participation of ERp57 (2006), Dev. Cell, 10, 831-837.
[Hiroi 2006] Hiroi, T.; Okada, K.; Imaoka, S.; Osada, M.; Funae, Y. Bisphenol A binds to protein disulfide isomerase and inhibits its enzymatic and hormone-binding activities (2006), Endocrinology, 147, 2773-2780.
[Zhang 2006] Zhang, L.M.; St Croix, C.; Cao, R.; Wasserloos, K.; Watkins, S.C.; Stevens, T.; Li, S.; Tyurin, V.; Kagan, V.E.; Pitt, B.R. Cell-surface protein disulfide isomerase is required for transnitrosation of metallothionein by S-nitroso-albumin in intact rat pulmonary vascular endothelial cells (2006), Exp. Biol. Med., 231, 1507-1515.
[Wang 2007] Wang, Z.Q.; Han, Y.H.; Shao, X.X.; Chi, C.W.; Guo, Z.Y. Molecular cloning, expression and characterization of protein disulfide isomerase from Conus marmoreus (2007), FEBS J., 274, 4778-4787.
[Wadahama 2007] Wadahama, H.; Kamauchi, S.; Ishimoto, M.; Kawada, T.; Urade, R. Protein disulfide isomerase family proteins involved in soybean protein biogenesis (2007), FEBS J., 274, 687-703.
[Knizetova 2006] Knizetova, P.; Vancova, I.; Kocakova, P.; Slovak, M.; Proost, P.; Kopacek, J. New member of the protein disulfide isomerase (PDI) family identified in Amblyomma variegatum tick (2006), Insect Biochem. Mol. Biol., 36, 943-953.
[Liao 2007] Liao, M.; Hatta, T.; Umemiya, R.; Huang, P.; Jia, H.; Gong, H.; Zhou, J.; Nishikawa, Y.; Xuan, X.; Fujisaki, K. Identification of three protein disulfide isomerase members from Haemaphysalis longicornis tick (2007), Insect Biochem. Mol. Biol., 37, 641-654.
[Mahajan 2006] Mahajan, B.; Noiva, R.; Yadava, A.; Zheng, H.; Majam, V.; Mohan, K.V.; Moch, J.K.; Haynes, J.D.; Nakhasi, H.; Kumar, S. Protein disulfide isomerase assisted protein folding in malaria parasites (2006), Int. J. Parasitol., 36, 1037-1048.
[Alanen 2006] Alanen, H.I.; Williamson, R.A.; Howard, M.J.; Hatahet, F.S.; Salo, K.E.; Kauppila, A.; Kellokumpu, S.; Ruddock, L.W. ERp27, a new non-catalytic endoplasmic reticulum-located human protein disulfide isomerase family member, interacts with ERp57 (2006), J. Biol. Chem., 281, 33727-33738.
[Tapley 2007] Tapley, T.L.; Eichner, T.; Gleiter, S.; Ballou, D.P.; Bardwell, J.C. Kinetic characterization of the disulfide bond-forming enzyme DsbB (2007), J. Biol. Chem., 282, 10263-10271.
[Schultz-Norton 2006] Schultz-Norton, J.R.; McDonald, W.H.; Yates, J.R.; Nardulli, A.M. Protein disulfide isomerase serves as a molecular chaperone to maintain estrogen receptor alpha structure and function (2006), Mol. Endocrinol., 20, 1982-1995.
[Shimada 2007] Shimada, H.; Mochizuki, M.; Ogura, K.; Froehlich, J.E.; Osteryoung, K.W.; Shirano, Y.; Shibata, D.; Masuda, S.; Mori, K.; Takamiya, K. Arabidopsis cotyledon-specific chloroplast biogenesis factor CYO1 is a protein disulfide isomerase (2007), Plant Cell, 19, 3157-3169.
[Gruber 2006] Gruber, C.W.; Cemazar, M.; Heras, B.; Martin, J.L.; Craik, D.J. Protein disulfide isomerase: the structure of oxidative folding (2006), Trends Biochem. Sci., 31, 455-464.
[Raturi 2008] Raturi, A.; Miersch, S.; Hudson, J.W.; Mutus, B. Platelet microparticle-associated protein disulfide isomerase promotes platelet aggregation and inactivates insulin (2008), Biochim. Biophys. Acta, 1778, 2790-2796.
[Lu 2008a] Lu, D.; Christopher, D.A. The effect of irradiance and redox-modifying reagents on the 52 kDa protein disulfide isomerase of Arabidopsis chloroplasts (2008), Biol. Plant., 52, 42-48.
[Manickam 2008] Manickam, N.; Sun, X.; Li, M.; Gazitt, Y.; Essex, D.W. Protein disulphide isomerase in platelet function (2008), Br. J. Haematol., 140, 223-229.
[Lovat 2008] Lovat, P.E.; Corazzari, M.; Armstrong, J.L.; Martin, S.; Pagliarini, V.; Hill, D.; Brown, A.M.; Piacentini, M.; Birch-Machin, M.A.; Redfern, C.P. Increasing melanoma cell death using inhibitors of protein disulfide isomerases to abrogate survival responses to endoplasmic reticulum stress (2008), Cancer Res., 68, 5363-5369.
[Kamauchi 2008] Kamauchi, S.; Wadahama, H.; Iwasaki, K.; Nakamoto, Y.; Nishizawa, K.; Ishimoto, M.; Kawada, T.; Urade, R. Molecular cloning and characterization of two soybean protein disulfide isomerases as molecular chaperones for seed storage proteins (2008), FEBS J., 275, 2644-2658.
[Strube 2008] Strube, C.; Buschbaum, S.; Wolken, S.; Schnieder, T. Evaluation of reference genes for quantitative real-time PCR to investigate protein disulfide isomerase transcription pattern in the bovine lungworm Dictyocaulus viviparus (2008), Gene, 425, 36-43.
[Kimura 2008] Kimura, T.; Horibe, T.; Sakamoto, C.; Shitara, Y.; Fujiwara, F.; Komiya, T.; Yamamoto, A.; Hayano, T.; Takahashi, N.; Kikuchi, M. Evidence for mitochondrial localization of P5, a member of the protein disulphide isomerase family (2008), J. Biochem., 144, 187-196.
[Tian 2008] Tian, G.; Kober, F.X.; Lewandrowski, U.; Sickmann, A.; Lennarz, W.J.; Schindelin, H. The catalytic activity of protein-disulfide isomerase requires a conformationally flexible molecule (2008), J. Biol. Chem., 283, 33630-33640.
[Reinhardt 2008] Reinhardt, C.; von Bruehl, M.L.; Manukyan, D.; Grahl, L.; Lorenz, M.; Altmann, B.; Dlugai, S.; Hess, S.; Konrad, I.; Orschiedt, L.; Mackman, N.; Ruddock, L.; Massberg, S.; Engelmann, B. Protein disulfide isomerase acts as an injury response signal that enhances fibrin generation via tissue factor activation (2008), J. Clin. Invest., 118, 1110-1122.
[Cho 2008] Cho, J.; Furie, B.C.; Coughlin, S.R.; Furie, B. A critical role for extracellular protein disulfide isomerase during thrombus formation in mice (2008), J. Clin. Invest., 118, 1123-1131.
[Wang 2008c] Wang, Y.; Narayan, M. pH Dependence of the isomerase activity of protein disulfide isomerase: insights into its functional relevance (2008), Protein J., 27, 181-185.
[Tian 2009] Tian, F.; Zhou, X.; Wikstroem, J.; Karlsson, H.; Sjoeland, H.; Gan, L.M.; Boren, J.; Akyuerek, L.M. Protein disulfide isomerase increases in myocardial endothelial cells in mice exposed to chronic hypoxia: a stimulatory role in angiogenesis (2009), Am. J. Physiol. Heart Circ. Physiol., 297, H1078-H1086.
[Fernandes 2009] Fernandes, D.C.; Manoel, A.H.; Wosniak, J.; Laurindo, F.R. Protein disulfide isomerase overexpression in vascular smooth muscle cells induces spontaneous preemptive NADPH oxidase activation and Nox1 mRNA expression: effects of nitrosothiol exposure (2009), Arch. Biochem. Biophys., 484, 197-204.
[van Nispen Tot Pannerden 2009] van Nispen Tot Pannerden, H.E.; van Dijk, S.M.; Du, V.; Heijnen, H.F. Platelet protein disulfide isomerase is localized in the dense tubular system and does not become surface expressed after activation (2009), Blood, 114, 4738-4740.
[Walker 2010a] Walker, A.K.; Farg, M.A.; Bye, C.R.; McLean, C.A.; Horne, M.K.; Atkin, J.D. Protein disulphide isomerase protects against protein aggregation and is S-nitrosylated in amyotrophic lateral sclerosis (2010), Brain, 133, 105-116.
[Ayala Yanez 2010] Ayala Yanez, R.; Conn, P.M. Protein disulfide isomerase chaperone ERP-57 decreases plasma membrane expression of the human GnRH receptor (2010), Cell Biochem. Funct., 28, 66-73.
[Okada 2009] Okada, K.; Hashimoto, S.; Funae, Y.; Imaoka, S. Hydroxylated polychlorinated biphenyls (PCBs) interact with protein disulfide isomerase and inhibit its activity (2009), Chem. Res. Toxicol., 22, 899-904.
[Huang 2009] Huang, T.S.; Olsvik, P.A.; Kr?vel, A.; Tung, H.S.; Torstensen, B.E. Stress-induced expression of protein disulfide isomerase associated 3 (PDIA3) in Atlantic salmon (Salmo salar L.) (2009), Comp. Biochem. Physiol. B, 154, 435-442.
[Denisov 2009] Denisov, A.Y.; Maeaettaenen, P.; Dabrowski, C.; Kozlov, G.; Thomas, D.Y.; Gehring, K. Solution structure of the bb domains of human protein disulfide isomerase (2009), FEBS J., 276, 1440-1449.
[Iwasaki 2009] Iwasaki, K.; Kamauchi, S.; Wadahama, H.; Ishimoto, M.; Kawada, T.; Urade, R. Molecular cloning and characterization of soybean protein disulfide isomerase family proteins with nonclassic active center motifs (2009), FEBS J., 276, 4130-4141.
[Novo 2009] Novo, C.; Martins, T.M.; Prata, S.; Lopes, A.; Armada, A. Gene sequencing, modelling and immunolocalization of the protein disulfide isomerase from Plasmodium chabaudi (2009), Int. J. Biol. Macromol., 45, 399-406.
[Sakoh-Nakatogawa 2009] Sakoh-Nakatogawa, M.; Nishikawa, S.; Endo, T. Roles of protein-disulfide isomerase-mediated disulfide bond formation of yeast Mnl1p in endoplasmic reticulum-associated degradation (2009), J. Biol. Chem., 284, 11815-11825.
[Okada 2010] Okada, K.; Hashimoto, S.; Imaoka, S. Biological functions of protein disulfide isomerase as a target of phenolic endocrine-disrupting chemicals (2010), J. Health Sci., 56, 1-13.
[Fu 2009b] Fu, X.M.; Dai, X.; Ding, J.; Zhu, B.T. Pancreas-specific protein disulfide isomerase has a cell type-specific expression in various mouse tissues and is absent in human pancreatic adenocarcinoma cells: implications for its functions (2009), J. Mol. Histol., 40, 189-199.
[Abromaitis 2009] Abromaitis, S.; Stephens, R.S. Attachment and entry of Chlamydia have distinct requirements for host protein disulfide isomerase (2009), PLoS Pathog., 5, e1000357.
[Lahav 2009] Lahav, J.; Karniel, E.; Bagoly, Z.; Sheptovitsky, V.; Dardik, R.; Inbal, A. Coagulation factor XIII serves as protein disulfide isomerase (2009), Thromb. Haemost., 101, 840-844.
[Popescu 2010] Popescu, N.I.; Lupu, C.; Lupu, F. Extracellular protein disulfide isomerase regulates coagulation on endothelial cells through modulation of phosphatidylserine exposure (2010), Blood, 116, 993-1001.
[Onda 2011] Onda, Y.; Nagamine, A.; Sakurai, M.; Kumamaru, T.; Ogawa, M.; Kawagoe, Y. Distinct roles of protein disulfide isomerase and P5 sulfhydryl oxidoreductases in multiple pathways for oxidation of structurally diverse storage proteins in rice (2011), Plant Cell, 23, 210-223.
[Hahm 2013] Hahm, E.; Li, J.; Kim, K.; Huh, S.; Rogelj, S.; Cho, J. Extracellular protein disulfide isomerase regulates ligand-binding activity of alphaMbeta2 integrin and neutrophil recruitment during vascular inflammation (2013), Blood, 121; 3789-800, S1-15.
[Laurindo 2012] Laurindo, F.R.; Pescatore, L.A.; Fernandes, D.d.e..C. Protein disulfide isomerase in redox cell signaling and homeostasis (2012), Free Radic. Biol. Med., 52, 1954-1969.
[Jurk 2011] Jurk, K.; Lahav, J.; VAN Aken, H.; Brodde, M.F.; Nofer, J.R.; Kehrel, B.E. Extracellular protein disulfide isomerase regulates feedback activation of platelet thrombin generation via modulation of coagulation factor binding (2011), J. Thromb. Haemost., 9, 2278-2290.
[Cho 2011] Cho, E.J.; Yuen, C.Y.; Kang, B.H.; Ondzighi, C.A.; Staehelin, L.A.; Christopher, D.A. Protein disulfide isomerase-2 of Arabidopsis mediates protein folding and localizes to both the secretory pathway and nucleus, where it interacts with maternal effect embryo arrest factor (2011), Mol. Cells, 32, 459-475.
[Liu 2012] Liu, Q.; Yang, X.; Zhang, M.; Wang, L.; Liu, J.; Chen, J.; He, A.; Li, Z.; Wu, Z.; Zhan, X. Molecular characterization and immunolocalization of a protein disulfide isomerase from Angiostrongylus cantonensis (2012), Parasitol. Res., 110, 2501-2507.
[Wang 2012] Wang, S.B.; Shi, Q.; Xu, Y.; Xie, W.L.; Zhang, J.; Tian, C.; Guo, Y.; Wang, K.; Zhang, B.Y.; Chen, C.; Gao, C.; Dong, X.P. Protein disulfide isomerase regulates endoplasmic reticulum stress and the apoptotic process during prion infection and PrP mutant-induced cytotoxicity (2012), PLoS ONE, 7, e38221.
[Kimura 2015] Kimura, S.; Higashino, Y.; Kitao, Y.; Masuda, T.; Urade, R. Expression and characterization of protein disulfide isomerase family proteins in bread wheat (2015), BMC Plant Biol., 15, 73 .
[Tominaga 2018] Tominaga, J.; Nakahara, Y.; Horikawa, D.; Tanaka, A.; Kondo, M.; Kamei, Y.; Takami, T.; Sakamoto, W.; Unno, K.; Sakamoto, A.; Shimada, H. Overexpression of the protein disulfide isomerase AtCYO1 in chloroplasts slows dark-induced senescence in Arabidopsis (2018), BMC Plant Biol., 18, 80 .
[Cao 2014] Cao, X.; Hong, Y.; Zhang, M.; Han, Y.; Wu, M.; Wang, X.; Guo, X.; Li, C.; Lu, K.; Li, H.; Fu, Z.; Lin, J. Cloning, expression and characterization of protein disulfide isomerase of Schistosoma japonicum (2014), Exp. Parasitol., 146, 43-51 .
[Schulz 2016] Schulz, E.; Muenzel, T. Lumen size matters role of protein disulfide isomerase A1 in vascular remodeling (2016), Hypertension, 67, 488-489 .
[Yuen 2017] Yuen, C.Y.L.; Wang, P.; Kang, B.H.; Matsumoto, K.; Christopher, D.A. A non-classical member of the protein disulfide isomerase family, PDI7 of Arabidopsis thaliana, localizes to the cis-Golgi and endoplasmic reticulum membranes (2017), Plant Cell Physiol., 58, 1103-1117 .
[Leader 2015] Leader, A.; Mor-Cohen, R.; Ram, R.; Sheptovitsky, V.; Seligsohn, U.; Rosenberg, N.; Lahav, J. The role of protein disulfide isomerase in the post-ligation phase of beta3 integrin-dependent cell adhesion (2015), Thromb. Res., 136, 1259-1265 .
[Chawsheen 2019] Chawsheen, H.A.; Jiang, H.; Ying, Q.; Ding, N.; Thapa, P.; Wei, Q. The redox regulator sulfiredoxin forms a complex with thioredoxin domain-containing 5 protein in response to ER stress in lung cancer cells (2019), J. Biol. Chem., 294, 8991-9006 .